# Procarbazine hydrochloride (JP19/USP)
KEGG drug D00478
Also called: Matulane (TN)

Properties:
- Formula: C12H19N3O. HCl
- Exact mass: 257.1295
- Mol weight: 257.76

Efficacy:
- Antineoplastic

Diseases:
- Hodgkin's disease

Targets:
- DNA

Classification:
- Anatomical Therapeutic Chemical (ATC) classification > L ANTINEOPLASTIC AND IMMUNOMODULATING AGENTS > L01 ANTINEOPLASTIC AGENTS > L01X OTHER ANTINEOPLASTIC AGENTS > L01XB Methylhydrazines > L01XB01 Procarbazine
- USP drug classification > Antineoplastics > Alkylating Agents > Alkylating Agents, Other > Procarbazine
- Therapeutic category of drugs in Japan > 4  Agents affecting cellular function > 42  Antineoplastics > 429  Miscellaneous > 4291  Other Antitumors
- Drugs listed in the Japanese Pharmacopoeia > Chemicals

Comment:
- Same as: C07376
- Therapeutic category: 4291
- ATC code: L01XB01
- Chemical structure group: DG00706
- Product (DG00706): D00478<JP/US>

Cross-references:
- CAS: 366-70-1
- PubChem: 7847544
- ChEBI: 71428
- LigandBox: D00478
- J-GLOBAL: J346.535G
